ModelSEED model template for archaea, version 6. Each reaction is followed by the functional roles that bring it into a model.

UDP-glucose + H+ + Pelargonidin <=> UDP + Pelargonidin 3-glucoside (rxn04389; conditional)
Malonyl-CoA + Pelargonidin 3-glucoside => CoA + Pelargonidin 3-O-(6-O-malonyl-beta-D-glucoside) (rxn04616; conditional)
Malonyl-CoA + Pelargonidin 3-O-(6-O-malonyl-beta-D-glucoside) => CoA + Pelargonidin 3-O-3'',6''-O-dimalonylglucoside (rxn07674; conditional)
UDP-glucose + H+ + IdB 1027 <=> UDP + Cyanidin 3-O-glucoside (rxn04390; conditional)
Malonyl-CoA + Cyanidin 3-O-glucoside => CoA + Cyanidin-3-(6'-malonylglucoside) (rxn04632; conditional)
Malonyl-CoA + Cyanidin-3-(6'-malonylglucoside) => CoA + Cyanidin 3-O-3'',6''-O-dimalonylglucoside (rxn07675; conditional)
UDP-glucose + Ephdine <=> UDP + Mirtillin (rxn04391; conditional)
UDP-glucose + Mirtillin <=> UDP + Delphinidin 3-O-sophoroside (rxn07669; conditional)
Malonyl-CoA + Bisdemalonylsalvianin => CoA + Monodemalonylsalvianin (rxn04614; conditional)
Malonyl-CoA + Monodemalonylsalvianin => CoA + Salvianin (rxn04615; conditional)
UDP-L-rhamnose + Pelargonidin 3-glucoside <=> UDP + Pelargonidin 3-O-rutinoside (rxn04617; conditional)
UDP-glucose + Pelargonidin 3-O-rutinoside <=> UDP + Pelargonidin 3-rutinoside-5-glucopyranoside (rxn04618; conditional)
UDP-L-rhamnose + Cyanidin 3-O-glucoside <=> UDP + Cyanidin 3-O-rutinoside (rxn04633; conditional)
UDP-glucose + Cyanidin 3-O-rutinoside <=> UDP + Cyanidin 3-O-rutinoside 5-O-beta-D-glucoside (rxn04634; conditional)
4-Coumaroyl-CoA + Cyanidin 3-O-glucoside => CoA + Cyanidin 3-O-(6-O-p-coumaroyl)glucoside (rxn07111; conditional)
4-Coumaroyl-CoA + Cyanin => CoA + Shisonin (rxn07112; conditional)
Malonyl-CoA + Shisonin => CoA + Malonylshisonin (rxn07700; conditional)
UDP-glucose + Cyanidin 3-O-glucoside <=> UDP + Cyanin (rxn07113; conditional)
4-Coumaroyl-CoA + Cyanin => CoA + Cyanidin 3-O-beta-D-glucoside 5-O-(6-coumaroyl-beta-D-glucoside) (rxn07672; conditional)
Caffeoyl-CoA + Pelargonidin 3-glucoside => CoA + Pelargonidin 3-O-(6-caffeoyl-beta-D-glucoside) (rxn07663; conditional)
UDP-glucose + Pelargonidin 3-O-(6-caffeoyl-beta-D-glucoside) <=> UDP + Bisdemalonylsalvianin (rxn07665; conditional)
Caffeoyl-CoA + Pelargonin => CoA + Bisdemalonylsalvianin (rxn07666; conditional)
UDP-glucose + Pelargonidin 3-glucoside <=> UDP + Pelargonin (rxn07664; conditional)
4-Coumaroyl-CoA + Pelargonin => CoA + Pelargonidin 3-O-beta-D-glucoside 5-O-(6-coumaroyl-beta-D-glucoside) (rxn07670; conditional)
UDP-glucose + Pelargonidin 3-glucoside <=> UDP + Pelargonidin 3-O-sophoroside (rxn07667; conditional)
UDP-glucose + Cyanidin 3-O-glucoside <=> UDP + Cyanidin 3-O-sophoroside (rxn07668; conditional)
4-Coumaroyl-CoA + Delphin => CoA + Delphinidin 3-O-beta-D-glucoside 5-O-(6-coumaroyl-beta-D-glucoside) (rxn07673; conditional)
Malonyl-CoA + Delphinidin 3-O-(6-O-malonyl-beta-D-glucoside) => CoA + Delphinidin 3-O-3'',6''-O-dimalonylglucoside (rxn07676; conditional)
UDP-L-rhamnose + Mirtillin <=> UDP + Tulipanin (rxn07693; conditional)
UDP-glucose + Mirtillin <=> UDP + Delphin (rxn07701; conditional)
UDP-glucose + H+ + Delphin <=> UDP + Delphinidin 3,5,3'-triglucoside (rxn07702; conditional)
UDP-glucose + H+ + Delphinidin 3-O-(6-O-malonyl-beta-D-glucoside) <=> UDP + Delphinidin 3-O-(6''-O-malonyl)-beta-glucoside-3'-O-beta-glucoside (rxn07703; conditional)
UDP-glucose + Delphinidin 3-O-(6''-O-malonyl)-beta-glucoside-3'-O-beta-glucoside <=> UDP + Ternatin C5 (rxn07704; conditional)
UDP-glucose + H+ + Delphinidin 3-glucoside 5-caffoyl-glucoside <=> UDP + Albireodelphin (rxn07713; conditional)
Caffeoyl-CoA + Mirtillin => CoA + Delphinidin 3-O-(6-caffeoyl-beta-D-glucoside) (rxn07716; conditional)
4-Coumaroyl-CoA + Pelargonidin 3-glucoside => CoA + Pelargonidin 3-(6-p-coumaroyl)glucoside (rxn07717; conditional)
Caffeoyl-CoA + Cyanidin 3-O-glucoside => CoA + Cyanidin 3-(6-p-caffeoyl)glucoside (rxn07718; conditional)
4-Coumaroyl-CoA + Mirtillin => CoA + Delphinidin 3-(6-p-coumaroyl)glucoside (rxn07719; conditional)
Caffeoyl-CoA + Pelargonin => CoA + Pelargonidin 3-glucoside 5-caffeoylglucoside (rxn07720; conditional)
Caffeoyl-CoA + Cyanin => CoA + Cyanidin 3-glucoside 5-caffeoylglucoside (rxn07721; conditional)
UDPglucuronate + Cyanidin-3-(6'-malonylglucoside) <=> UDP + Cyanidin-3-O-(6''-O-malonyl-2''-O-glucuronyl)glucoside (rxn07722; conditional)
Malonyl-CoA + Mirtillin => CoA + Delphinidin 3-O-(6-O-malonyl-beta-D-glucoside) (rxn07728; conditional)
Caffeoyl-CoA + Delphin => CoA + Delphinidin 3-glucoside 5-caffoyl-glucoside (rxn07734; conditional)

Name of this pathway: Anthocyanin biosynthesis